bssS
Escherichia coli K-12 MG1655, RegulonDB 14.5

Location: 1120701-1120955, reverse strand
Promoter sequences: the transcription start is the capital letter

Genes in order:
1. bssS (b1060): regulator of biofilm formation

Transcription units:
- bssS, from promoter bssSp (sigma70), start -65 from bssS, sequence ttatctgtttccccctttaaaaattcggtgaatacccttacttattggtatactgaagttGcttcagataaaaacgcattg. Weak evidence.
- bssS, from promoter bssSp1 (sigma32), start -103 from bssS, sequence gctgttttattgttcatataaatcttaaaagcagaaatttatctgtttccccctttaaaaAttcggtgaatacccttactt; activated by YhaJ. Unrated evidence.
- bssS, from promoter bssSp2 (sigma32), start -77 from bssS, sequence aaaagcagaaatttatctgtttccccctttaaaaattcggtgaatacccttacttattggTatactgaagttgcttcagat. Unrated evidence.
